MNXR169434: reaction in the MetaNetX namespace

Reaction: a fatty acyl-CoA + taurine = an N-fatty acyl-taurine + CoA
Not balanced or not checked.
Compounds:
- a fatty acyl-CoA (MNXM1371183; chebi:77636), C22H31N7O17P3S*, charge -4, SMILES [*]C(=O)SCCNC(=O)CCNC(=O)[C@H](O)C(C)(C)COP(=O)([O-])OP(=O)([O-])OC[C@H]1O[C@@H](N2C=NC3=C2N=CN=C3N)[C@H](O)[C@@H]1OP(=O)([O-])[O-]
- taurine (MNXM282; chebi:507393), C2H7NO3S, charge 0, SMILES [NH3+]CCS(=O)(=O)[O-]
- an N-fatty acyl-taurine (MNXM163261; chebi:132040), C3H5NO4S*, charge -1, SMILES [*]C(=O)NCCS(=O)(=O)[O-]
- CoA (MNXM727276; chebi:57287), C21H32N7O16P3S, charge -4, SMILES CC(C)(COP(=O)([O-])OP(=O)([O-])OC[C@H]1O[C@@H](N2C=NC3=C2N=CN=C3N)[C@H](O)[C@@H]1OP(=O)([O-])[O-])[C@@H](O)C(=O)NCCC(=O)NCCS

The same reaction in each source database:
- Rhea 50092: a fatty acyl-CoA + taurine = an N-fatty acyl-taurine + CoA + H(+)
